Organism: Thermofilum pendens (strain DSM 2475 / Hrk 5)

Sub-pathway: S-methyl-5-thio-alpha-D-ribose 1-phosphate from S-methyl-5'-thioadenosine (phosphorylase route)
Step 1 of 1: S-methyl-5'-thioadenosine phosphorylase, gene mtnP (Tpen_0618), UniProt A1RXU2, EC 2.4.2.28
  S-methyl-5'-thioadenosine + phosphate = 5-(methylsulfanyl)-alpha-D-ribose 1-phosphate + adenine [RHEA:11852]
  Function: Catalyzes the reversible phosphorylation of S-methyl-5'-thioadenosine (MTA) to adenine and 5-methylthioribose-1-phosphate. Involved in the breakdown of MTA, a major by-product of polyamine biosynthesis. Responsible for the first step in the methionine salvage pathway after MTA has been generated from S-adenosylmethionine. Has broad substrate specificity with 6-aminopurine nucleosides as preferred substrates.
  Evidence for the pathway: by sequence model

Pathway: L-methionine biosynthesis via salvage pathway (amino-acid biosynthesis) in Thermofilum pendens (strain DSM 2475 / Hrk 5).
